ArsR - Bacillales
Bacillales, RegPrecise 3

Biological process: Arsenic resistance
Effector: Arsenite; Cadmium, ion (Cd2+); Silver ion, (Ag+)
Regulator family: ArsR
Regulator type: Transcription factor
Regulation mode: repressor
Genomes: Bacillus clausii KSM-K16 (2 genes); Oceanobacillus iheyensis HTE831 (2 genes); Bacillus subtilis subsp. subtilis str. 168 (4 genes); Bacillus cereus ATCC 14579 (4 genes); Bacillus halodurans C-125 (2 genes)
Most common sites: ATCAAAAAAAATTGAT, ATCAAAAAAAGTTGAT, ATCAATTTTTTTTGAT, ATCAATTTTTCTTGAT, ATCAAATTTTATTGAT, ATCAAGAACACTTGAT

Regulated gene orthologs, most conserved first:
- arsR (Transcriptional repressor of arsenical resistance, ArsR family): 5 of 5 genomes (ABC0832, OB0325, BSU25810, BC3155, BH2996)
- yqcK (Putative lactoylglutathione lyase): 4 of 5 genomes (ABC0834, OB0326, BSU25800, BC3154)
- arsB (Arsenite efflux transporter): 2 of 5 genomes (BSU25790, BC3153)
- arsC (Arsenate reductase (EC 1.20.4.1)): 2 of 5 genomes (BSU25780, BC3152)
- BH2995 (FAD dependent oxidoreductase): 1 of 5 genomes (BH2995)
